MNXR104649: Sulfite oxidase

Reaction: sulfate (MNXM58) + H2O2 (MNXM732620) = sulfite (MNXM726339) + O2 (MNXM735438) + H2O (WATER)
Mass and charge balanced.
Compounds:
- sulfate (MNXM58; chebi:16189), O4S, charge -2, SMILES O=S(=O)([O-])[O-]
- H2O2 (MNXM732620; chebi:16240), H2O2, charge 0, SMILES [H]OO[H]
- sulfite (MNXM726339; chebi:17359), O3S, charge -2, SMILES O=S([O-])[O-]
- O2 (MNXM735438; chebi:15379), O2, charge 0, SMILES O=O
- H2O (WATER; mnx:WATER), H2O, charge 0, SMILES [H]O[H]
EC numbers: 1.8.3.1 (sulfite oxidase)

The same reaction in each source database:
- BiGG SULO (Sulfite oxidase): H+ + Hydrogen peroxide + Sulfate = H2O H2O + O2 O2 + Sulfite
- BiGG SULOm (Sulfite oxidase, mitochondria): Hydrogen peroxide + H+ + Sulfate = H2O H2O + O2 O2 + Sulfite
- BiGG r0142 (Sulfite:oxygen oxidoreductase Sulfur metabolism): Hydrogen peroxide + Sulfate = H2O H2O + O2 O2 + Sulfite
- KEGG R00533 (sulfite:oxygen oxidoreductase): Sulfite + Oxygen + H2O <=> Sulfate + Hydrogen peroxide
- MetaCyc SULFITE-OXIDASE-RXN: sulfite + dioxygen + H2O => hydrogen peroxide + sulfate
- Rhea 24600: sulfite + O2 + H2O = sulfate + H2O2
- ModelSEED rxn00383 (Sulfite:oxygen oxidoreductase; R00533; Sulfite oxidase; sulfite oxidase; sulfite:oxygen oxidoreductase): H2O + O2 + Sulfite = H2O2 + Sulfate + H+
- ModelSEED rxn27265 (sulfite oxidase; SULFITE-OXIDASE-RXN.m; Sulfite oxidase; Sulfite:oxygen oxidoreductase; sulfite:oxygen oxidoreductase): H2O + O2 + Sulfite = H2O2 + Sulfate + H+
- ModelSEED rxn32966 (Sulfite oxidase; Sulfite:oxygen oxidoreductase; rxn1556_x; sulfite oxidase; sulfite:oxygen oxidoreductase): H2O + O2 + Sulfite = H2O2 + Sulfate + H+
- VMH r0142: Water + O2 + Sulfite => Hydrogen peroxide + sulfate
